ZDB-PUB-190622-4 Left-right patterning
Organism: Danio rerio
Type: Gene Ontology causal activity model
Gene products: apela, apln, aplnra, aplnrb, foxj1a

Steps, upstream to downstream:
1. apelin receptor binding, enabled by apela [PMID 24316148, PMID 24407481]
   is causally upstream of, positive effect (+) step 3 (Kupffer's vesicle development) [PMID 31223282]; step 2 (foxj1a activity) [PMID 31223282]

2. activity of foxj1a [PMID 31223282]
   is causally upstream of or within, positive effect (+) step 3 (Kupffer's vesicle development) [PMID 31223282]

3. Kupffer's vesicle development
   is causally upstream of determination of left/right symmetry [PMID 31223282]

4. apelin receptor activity, enabled by aplnra [GO_REF:0000033, PMID 30631305]
   is causally upstream of, positive effect (+) step 5 (foxj1a activity) [PMID 31223282]; step 6 (Kupffer's vesicle development) [PMID 31223282]

5. activity of foxj1a [PMID 31223282]
   is causally upstream of or within, positive effect (+) step 6 (Kupffer's vesicle development) [PMID 31223282]

6. Kupffer's vesicle development
   is causally upstream of determination of left/right symmetry [PMID 31223282]

7. apelin receptor binding, enabled by apln [GO_REF:0000024, GO_REF:0000043, PMID 30631305]
   part of: receptor ligand activity [PMID 31223282]

8. apelin receptor activity, enabled by aplnrb [GO_REF:0000033, PMID 17336906, PMID 30631305]
   is causally upstream of or within, positive effect (+) determination of liver left/right asymmetry [PMID 31223282]

9. apelin receptor activity, enabled by aplnrb [GO_REF:0000033, PMID 17336906, PMID 30631305]
   is causally upstream of or within, positive effect (+) determination of heart left/right asymmetry [PMID 31223282]

10. apelin receptor activity, enabled by aplnra [GO_REF:0000033, PMID 30631305]
   is causally upstream of or within, positive effect (+) determination of liver left/right asymmetry [PMID 31223282]

11. apelin receptor activity, enabled by aplnra [GO_REF:0000033, PMID 30631305]
   is causally upstream of or within, positive effect (+) determination of heart left/right asymmetry [PMID 31223282]

12. apelin receptor binding, enabled by apela [PMID 24316148, PMID 24407481]
   part of: receptor ligand activity [PMID 31223282]

13. apelin receptor binding, enabled by apela [PMID 24316148, PMID 24407481]
   part of: receptor ligand activity [PMID 31223282]

14. apelin receptor binding, enabled by apln [GO_REF:0000024, GO_REF:0000043, PMID 30631305]
   part of: receptor ligand activity [PMID 31223282]

15. receptor ligand activity, enabled by apela [PMID 31223282]
   is causally upstream of or within, positive effect (+) determination of liver left/right asymmetry [PMID 31223282]

16. receptor ligand activity, enabled by apln [PMID 31223282]
   is causally upstream of or within, positive effect (+) determination of heart left/right asymmetry [PMID 31223282]

17. receptor ligand activity, enabled by apln [PMID 31223282]
   is causally upstream of or within, positive effect (+) determination of liver left/right asymmetry [PMID 31223282]

18. receptor ligand activity, enabled by apela [PMID 31223282]
   is causally upstream of or within, positive effect (+) determination of heart left/right asymmetry [PMID 31223282]